Koduru2022 - Lactobacillus casei subsp. casei ATCC 393 (BioModels MODEL2210190001): Polyketide sugar unit biosynthesis
Organism: Lacticaseibacillus casei
7 reactions and 8 genes.

1. glucose 1 phosphate thymidylyltransferase, EC 2.7.7.24
   dTTP + D-Glucose 1-phosphate + H+ → dTDPglucose + Diphosphate  (cytoplasm)
   Genes: COBRAProtein247 [LBCZ_RS09435]

2. dTDPglucose 4,6-dehydratase, EC 4.2.1.46
   dTDPglucose → dTDP-4-dehydro-6-deoxy-D-glucose + H2O  (cytoplasm)
   Genes: COBRAProtein535 [LBCZ_RS09425]

3. dTDP-4-dehydrorhamnose 3,5-epimerase, EC 5.1.3.13
   dTDP-4-dehydro-6-deoxy-D-glucose ⇌ dTDP-4-dehydro-6-deoxy-L-mannose  (cytoplasm)
   Genes: COBRAProtein533 [LBCZ_RS09430]

4. dTDP-4-dehydrorhamnose reductase, EC 1.1.1.133
   dTDP-6-deoxy-L-mannose + NADP+ ⇌ dTDP-4-dehydro-6-deoxy-L-mannose + H+ + NADPH  (cytoplasm)
   Genes: COBRAProtein534 [LBCZ_RS09420]

5. L-rhamnose isomerase, EC 5.3.1.14
   L-Rhamnose ⇌ L-Rhamnulose  (cytoplasm)
   Genes: COBRAProtein512 [LBCZ_RS12875]

6. rhamnulokinase, EC 2.7.1.5
   ATP + L-Rhamnulose → ADP + H+ + L-Rhamnulose 1-phosphate  (cytoplasm)
   Genes: COBRAProtein513 [LBCZ_RS12880]

7. Rhamnulose-1-phosphate aldolase, EC 4.1.2.19
   L-Rhamnulose 1-phosphate ⇌ Dihydroxyacetone phosphate + L-Lactaldehyde  (cytoplasm)
   Genes: COBRAProtein514 [LBCZ_RS09125] or COBRAProtein515 [LBCZ_RS12870]